# Rosoxacin Drug Metabolism Action Pathway (PW144923)

Organism: Homo sapiens
Category: Drug Action

## Compounds and other labels in the diagram
Rosoxacin